A KEGG ortholog group

[Reactions catalysed]
* Dehydroepiandrosterone + H+ + Oxygen + NADPH <=> 16alpha-Hydroxydehydroepiandrosterone + NADP+ + H2O (R03408)
* Retinoate + [Reduced NADPH---hemoprotein reductase] + Oxygen <=> all-trans-18-Hydroxyretinoic acid + [Oxidized NADPH---hemoprotein reductase] + H2O (R08390)
* Retinoate + [Reduced NADPH---hemoprotein reductase] + Oxygen <=> all-trans-4-Hydroxyretinoic acid + [Oxidized NADPH---hemoprotein reductase] + H2O (R08392)

[Pathways]
* Steroid hormone biosynthesis (map00140)
* Retinol metabolism (map00830)
* Metabolic pathways (map01100)
* Chemical carcinogenesis - DNA adducts (map05204)

[Functional classification]
* KEGG Orthology (KO) > Brite Hierarchies > Protein families: metabolism > Cytochrome P450
* Enzymes > 1. Oxidoreductases > 1.14  Acting on paired donors, with incorporation or reduction of molecular oxygen > 1.14.14  With reduced flavin or flavoprotein as one donor, and incorporation of one atom of oxygen into the other donor > 1.14.14.1  unspecific monooxygenase
* Cytochrome P450 > Cytochrome P450, animal type > CYP3 family

This ortholog is cytochrome P450 family 3 subfamily A7.
KEGG ortholog K17691
Symbol: CYP3A7
EC: 1.14.14.1

[Genes in model organisms]
* Homo sapiens (human): CYP3A7-CYP3A51P, CYP3A7

[References]
* Komori M et al. Molecular cloning and sequence analysis of cDNA containing the entire coding region for human fetal liver cytochrome P-450. J Biochem 105:161-3 (1989) PMID:2722762
* McArthur AG et al. Phylogenetic analysis of the cytochrome P450 3 (CYP3) gene family. J Mol Evol 57:200-11 (2003) doi:10.1007/s00239-003-2466-x
